Caption: Schematic representation of long non-coding RNA (lncRNA) regulation of immune response pathway. It is hypothesized that lncRNAs can act as a decoy and titrates away dimerization of Toll on the plasma membrane, resulting in dysregulation of the Toll signaling pathway. TIR-Toll/Il-1 receptor domain, SPE – spätzle processing enzyme, ANK- ankyrin repeat domain, AMP- antimicrobial peptides, Dif-nuclear factor-kB like protein.
Paper: Long Non-Coding RNAs Regulating Immunity in Insects. Valluri Satyavathi, et al. Noncoding RNA. 2017 Mar;3(1):14. PMC5832008, F1
Pathway figure: Schematic representation of long non-coding RNA (lncRNA) regulation of immune response pathway
